Organism: Arabidopsis thaliana
Source: PlantGSEA

Genes (11):
- AT3G26510 (Octicosapeptide/Phox/Bem1p family protein)
- DREB2A (DRE-binding protein 2A)
- AT5G15500 (Ankyrin repeat family protein)
- AT2G41190 (Transmembrane amino acid transporter family protein)
- FER1 (ferretin 1)
- UGT85A5 (UDP-glucosyl transferase 85A5)
- AT5G54585 (uncharacterized protein)
- LTI65 (CAP160 protein)
- VSP1 (vegetative storage protein 1)
- LEA7 (Late embryogenesis abundant protein (LEA) family protein)
- AT3G17520 (Late embryogenesis abundant protein (LEA) family protein)

Gene list: YOH_DREB2A_DROUGHT_STRESS_RESPONSE_DN
Microarray analysis of DREB2A knockout plants subjected to 1-h drought-stress treatment. Genes with fold change of <0.5
Collection: other
